Mammalian Orthologs of Drosophila Lgd, CC2D1A and CC2D1B, Function in the Endocytic Pathway
Organism: Mus musculus
Type: Gene Ontology causal activity model
Gene products: Cc2d1a, Cc2d1b, Chmp4b, Vps4a, Vps4b

Steps, upstream to downstream:
1. activity of Cc2d1a [mutant phenotype: PMID 26720614]
   is causally upstream of or within step 2 (regulation of respiratory gaseous exchange by nervous system process) [mutant phenotype: PMID 26720614]

2. regulation of respiratory gaseous exchange by nervous system process
   occurs in: brain [PMID 26720614]

3. activity of Cc2d1a [direct assay: PMID 26720614]
   is causally upstream of or within not centrosome cycle [direct assay: PMID 26720614]

4. activity of Cc2d1a [mutant phenotype: PMID 26720614]
   is causally upstream of or within not regulation of Notch signaling pathway [mutant phenotype: PMID 26720614]

5. activity of Cc2d1b [mutant phenotype: PMID 26720614]
   is causally upstream of or within not regulation of Notch signaling pathway [mutant phenotype: PMID 26720614]

6. activity of Vps4a [genetic interaction: PMID 26720614]
   is causally upstream of or within endosome organization [genetic interaction: PMID 26720614]

7. activity of Vps4b [genetic interaction: PMID 26720614]
   is causally upstream of or within endosome organization [genetic interaction: PMID 26720614]

8. activity of Cc2d1a [mutant phenotype: PMID 26720614]
   is causally upstream of or within endosome organization [mutant phenotype: PMID 26720614]

9. protein binding, enabled by Cc2d1a [physical interaction: PMID 26720614]

10. protein binding, enabled by Chmp4b [physical interaction: PMID 26720614]
Other statements:
- Cc2d1a (located in cytosol) [direct assay: PMID 26720614]
- Cc2d1a (located in endosome membrane) [direct assay: PMID 26720614]
- Cc2d1a (located in not centrosome) [direct assay: PMID 26720614]
- Cc2d1b (located in cytosol) [direct assay: PMID 26720614]
- Cc2d1b (located in endosome membrane) [direct assay: PMID 26720614]
- Chmp4b (located in endosome membrane) [direct assay: PMID 26720614]